SUR7 (SGD:S000004516)
Organism: Saccharomyces cerevisiae S288C
Type: Gene Ontology causal activity model

Annotated activities:
- SUR7 acts in ascospore formation [PMID 11784867]
- SUR7 acts in endocytosis [PMID 16496001]
- SUR7 has no recorded molecular function [GO_REF:0000015]
- SUR7 acts in protein localization to eisosome filament (input XRN1) [PMID 25811606]
Other statements:
- SUR7 (located in cell periphery) [PMID 26928762]
- SUR7 (located in eisosome) [PMID 11784867]
- SUR7 (located in mitochondrion) [PMID 16823961]
- SUR7 (located in plasma membrane) [PMID 12469340]